Patchoulol
KEGG compound C19755

[Properties]
- Formula: C15H26O
- Exact mass: 222.1984
- Mol weight: 222.37

[Reactions]
- trans,trans-Farnesyl diphosphate + H2O <=> Patchoulol + Diphosphate (R09629, EC 4.2.3.70)

[Pathways]
- Sesquiterpenoid and triterpenoid biosynthesis (map00909)

[Classification]
- Phytochemical compounds > Terpenoids > Sesquiterpenoids (C15) > Bisabolanes

[Cross-references]
- PubChem: 135626222
- KNApSAcK: C00003168
